Regulon: PrpR regulon
Organism: Reinekea sp. MED297
Source: RegPrecise 3
Regulator type: Transcription factor
Regulation mode: repressor
Size: 6 genes in 2 operons
Method: comparative genomics reconstruction; positions are relative to the first gene's start codon
Biological process: Methylcitrate utilization
Effector: 2-methylcitrate
Regulator family: GntR/Others
Regulator locus tag: MED297_14280
Regulog: PrpR - Oceanospirillales/Alteromonadales

Regulated operons:
- prpR-prpB-prpC-acnD-prpF. Sites: ATTGTTAACAAT at -77 (score 4.9); ATTGTTAACAAA at -14 (score 4.2). Genes: prpR (MED297_14280): Propionate catabolism transcriptional regulator, GntR family; prpB (MED297_14285): Methylisocitrate lyase (EC 4.1.3.30); prpC (MED297_14290): 2-methylcitrate synthase (EC 2.3.3.5); acnD (MED297_14295): Aconitate hydratase, predicted 2-methylcitrate dehydratase FeS dependent (EC 4.2.1.79); prpF (MED297_14300): Aconitase accessory protein PrpF.
- prpE. Sites: ATTGTTAACAAT at -93 (score 4.9); ATTGTTAACAAT at -31 (score 4.9). Genes: prpE (MED297_04744): Propionyl-CoA synthetase (EC 6.2.1.17).
